MNXR106282: Mitochondrial Carrier (MC)

Reaction: PMF [side 1] + L-lysine [side 1] + L-ornithine [side 2] = PMF [side 2] + L-lysine [side 2] + L-ornithine [side 1]
Mass and charge balanced. Transport between compartments.
EC numbers: 2.A.29.19.1

The same reaction in each source database:
- BiGG r2403 (Mitochondrial Carrier (MC)): Ornithine [cytosol] + H+ [mitochondrion] + L-Lysine [mitochondrion] = H+ [cytosol] + L-Lysine [cytosol] + Ornithine [mitochondrion]
- VMH r2403: h [cytosol] + L-lysine [cytosol] + Ornithine [mitochondrion] => h [mitochondrion] + Ornithine [cytosol] + L-lysine [mitochondrion]
